Relations of Homo sapiens EMILIN2 in Comparative Toxicogenomics Database, through Pathway Commons
This database curates links between chemicals and genes. Its gene-to-gene pairs are inferred by rule, often only because both genes are linked to the same chemical, so the cited papers may not show a direct effect.

EMILIN2 has its expression controlled by NOG [PMID 27188386].
EMILIN2 is affected by Arsenic [PMID 25304211]; Delta(9)-tetrahydrocannabinol [PMID 29691375]; Resveratrol [PMID 23557933]; aflatoxin B1 [PMID 22100608, 30157460]; arsenite(3-) [PMID 23974009]; benzo[a]pyrene [PMID 27901495]; benzo[e]pyrene [PMID 30157460]; butanal [PMID 26079696]; cisplatin [PMID 21151649, 27594783]; copper(II) sulfate [PMID 19549813]; dexamethasone [PMID 25047013]; dorsomorphin [PMID 27188386]; doxorubicin [PMID 29803840]; entinostat [PMID 27188386]; lead(0) [PMID 31636367]; methapyrilene [PMID 30157460]; methylmercury chloride [PMID 28001369]; nickel atom [PMID 24768652, 25583101]; pentanal [PMID 26079696]; phenylmercury acetate [PMID 26272509, 27188386]; sunitinib [PMID 31533062]; temozolomide [PMID 31758290]; thapsigargin [PMID 29453283]; valproic acid [PMID 23179753, 24896083, 29154799].